Mat2b (MGI:MGI:1913667)
GO-CAM causal activity model. Organism: Mus musculus.

Other statements:
- Mat2b (located in mitochondrion) [PMID 18614015]